A compound

[Properties]
  Formula: C31H51N12O18P
  Exact mass: 910.3182
  Mol weight: 910.78

[Reactions]
  ATP + Streptomycin <=> Diphosphate + this compound (R02226, EC 2.7.7.47)

This compound is 3''-Adenylylstreptomycin.
KEGG compound C03462

[Cross-references]
  PubChem: 6282
  ChEBI: 29076
  NIKKAJI: J2.742.630A
